Organism: Mus musculus
Source: CORUM 5.0

Subunits:
1. Ap1b1
2. Ap1g1
3. Ap1m1
4. Kif13a

Complex: Ap1b1-Ap1g1-Ap1m1-Kif13a complex